Imidacloprid
KEGG compound C11110

Properties
  Formula: C9H10ClN5O2
  Exact mass: 255.0523
  Mol weight: 255.66

Classification
  Pesticides > Pesticides > Insecticides > Neonicotinoid insecticides

Cross-references
  CAS: 138261-41-3
  PubChem: 13292
  PDB-CCD: IM4[PDBj]
  NIKKAJI: J452.024F
